catechol (Homo sapiens): relations recorded in HumanCyc
The pairs below are inferred automatically from reactions and complexes. Any citations are for those, not for the pair itself.

catechol is produced from (1R,2R)-cyclohexa-3,5-diene-1,2-diol.
catechol is used to produce 1,2-benzoquinone.